Caption: (A) Calculated energy diagram for cyclopropanation (standard heme model at the B3LYP-D3(BJ)-CPCM(Et2O)/def2-TZVP//B3LYP-D3(BJ)/def2-SVP level of theory; energies are Gibbs free energies in kcal mol−1; superscripts correspond to the spin state; distances are given in Å). (B) Molecular dynamics simulations on the iron-carbene intermediate. (C) A proposed catalytic cycle of the biocatalytic cyclopropanation. TS, transition state; Int, intermediate; OSS, open-shell singlet; Ac, acetyl group.
Paper: Enantio- and Diastereoenriched Enzymatic Synthesis of 1,2,3-Polysubstituted Cyclopropanes from (Z/E)-Trisubstituted Enol Acetates. Runze Mao, et al. J Am Chem Soc. ;145(29):16176-16185. PMC10528827, F5
Pathway figure: Proposed stepwise pathway for enantio- and diastereoenriched enzymatic cyclopropanation
